Response to submergence

Organism: Oryza sativa
Source: Plant Reactome R-OSA-9030860; GO: response to water (GO:0009415)

Parent pathway: Responses to stimuli: abiotic stimuli and stresses
Sub-pathways:
- Underwater shoot and internode elongation

Plants experience partial or complete submergence for short or long periods. The submergence causes decreased availability of oxygen and carbon dioxide to the plants that is accompanied by increase in ethylene. The waterlogging of roots, and other plant parts leads to a switch from aerobic to anaerobic metabolism tresulting in the exhaustion of the reserved energy sources and ultimately death of the plant. Many crops and wild plants that adapted to coastal environments and frequent flooding conditions use various strategies to resist submergence.
Evidence (PubMed): 25580769

Members (sub-pathways included) (32): CIPK15, DEP1, LOC4324028, LOC4325656, LOC4326537, LOC4327270, LOC4328623, LOC4330828, LOC4333860, LOC4343570, LOC4346629, LOC4349594, LOC4351966, LOC4352021, OS01T0185500, OS01T0318400, OS01T0511000, OS02T0197600, OS02T0764500, OS07T0556200, Os01g0350900, Os03T0707600, Os09g0286600, Os09g0287000, Os12g0163500, SLR1, SPL14, SUB1A, SUB1C, TB1, psb28, rbcS